Regulator: NKRF (NFKB repressing factor)
Species: Homo sapiens
Database: CollecTRI2
Regulator class: DNA-binding transcription factor
Content: signed links from curated resources and from text mining of abstracts (ExTRI2); counts in brackets are statements of an increase or a decrease

Activated targets (8):
- DHX15 (DEAH-box helicase 15): ExTRI2 (2 up, 0 down); PMID 28115624
- DPP4 (dipeptidyl peptidase 4): ExTRI2; PMID 36071454
- GCLC (glutamate-cysteine ligase catalytic subunit): ExTRI2 (2 up, 0 down); PMID 10751553, 19282378
- HMOX1 (heme oxygenase 1): ExTRI2; PMID 19282378
- MIR301A (microRNA 301a): ExTRI2; PMID 21113131
- MYC (MYC proto-oncogene, bHLH transcription factor): ExTRI2; PMID 30659143
- NQO1 (NAD(P)H quinone dehydrogenase 1): ExTRI2; PMID 10751553
- TFAM (transcription factor A, mitochondrial): ExTRI2; PMID 34202043

Repressed targets (14):
- CDK2 (cyclin dependent kinase 2): ExTRI2; PMID 32393270
- CXCL10 (C-X-C motif chemokine ligand 10): ExTRI2 (0 up, 8 down); PMID 25135111, 24223729
- CXCL3 (C-X-C motif chemokine ligand 3): ExTRI2 (2 up, 1 down); PMID 23840526, 24728725
- CXCL8 (C-X-C motif chemokine ligand 8): ExTRI2, CytReg, NTNU Curated (6 up, 24 down); PMID 26340924, 11071890, 19542452, 18025206, 24223729, 25135111, 28322300, 26140537 and 5 more
- ELAVL1 (ELAV like RNA binding protein 1): ExTRI2; PMID 37667861
- HSPA9 (heat shock protein family A (Hsp70) member 9): NTNU Curated; PMID 20199942
- IFNB1 (interferon beta 1): ExTRI2, GOA, SIGNOR, NTNU Curated (1 up, 14 down); PMID 10562553, 19542452, 24223729, 11203193, 14744032, 15226370, 10733578
- ISYNA1 (inositol-3-phosphate synthase 1): ExTRI2 (0 up, 3 down); PMID 24223729, 19542452, 15226370
- MIR873 (microRNA 873): ExTRI2; PMID 27258785
- MMP2 (matrix metallopeptidase 2): ExTRI2 (0 up, 2 down); PMID 37667861
- MMP9 (matrix metallopeptidase 9): ExTRI2 (0 up, 2 down); PMID 37667861
- NFATC1 (nuclear factor of activated T cells 1): ExTRI2 (0 up, 3 down); PMID 34157883, 30204862
- NOS2 (nitric oxide synthase 2): ExTRI2, NTNU Curated (0 up, 3 down); PMID 12381793, 25189382
- SLC1A1 (solute carrier family 1 member 1): ExTRI2; PMID 37084822

Targets with no sign in the literature, given a positive sign by the database's default rules (7):
- COX7A1 (cytochrome c oxidase subunit 7A1): ExTRI2; PMID 18222924
- CXCL2 (C-X-C motif chemokine ligand 2): ExTRI2; PMID 24728725
- IL6 (interleukin 6): ExTRI2; PMID 23808420
- KIRREL2 (kirre like nephrin family adhesion molecule 2): ExTRI2; PMID 3983034
- PTGS2 (prostaglandin-endoperoxide synthase 2): ExTRI2, NTNU Curated; PMID 23808420
- RIPK1 (receptor interacting serine/threonine kinase 1): ExTRI2; PMID 27258785
- RIPK3 (receptor interacting serine/threonine kinase 3): ExTRI2; PMID 27258785
